SynGO synapse annotation of Atg5
Organism: Mus musculus
Type: Gene Ontology causal activity model
Rationale: Autophagy-dependent PKA signaling regulates synaptic GLUR1 localization and AMPAR function (Fig. 7). Conditional KO of ATG5 leads to increased GluR1 levels (panel C,D,E). ATG5 cKO causes increased Ca2+ signals (K) that are blocked by CNQX (L). Amplitude (S) and frequency (T) of AMPAR sEPSC is increased in pyramidal KO neurons to the WT.. Experimental description: "Conditional tamoxifen-inducible ATG5 and ATG16L1 KO mice..." (p.19 of 32; e110963)

Annotated activities:
1. activity of Atg5 [cell-based assay, confocal microscopy, electrophysiology assay, genetically encoded fluorescent electrophysiology assay, immunodetection assay, knockout: PMID 36217825]
   part of: regulation of postsynaptic membrane neurotransmitter receptor levels (occurs in glutamatergic synapse (part of hippocampal formation)) [PMID 36217825]

Gene products: Atg5